Compound: cis-4-(1'-Hydroxynaphth-2'-yl)-2-oxobut-3-enoate
KEGG compound C11426

Properties
- Formula: C14H10O4
- Exact mass: 242.0579
- Mol weight: 242.23

Reactions
- 2-Hydroxy-2H-benzo[h]chromene-2-carboxylate <=> cis-4-(1'-Hydroxynaphth-2'-yl)-2-oxobut-3-enoate (R05642, EC 5.1.2.-)
- cis-4-(1'-Hydroxynaphth-2'-yl)-2-oxobut-3-enoate + H2O <=> 1-Hydroxy-2-naphthaldehyde + Pyruvate (R05648, EC 4.1.2.-)

Pathways
- Polycyclic aromatic hydrocarbon degradation (map00624)
- Metabolic pathways (map01100)
- Microbial metabolism in diverse environments (map01120)
- Degradation of aromatic compounds (map01220)

Cross-references
- PubChem: 13598
- ChEBI: 29011
- J-GLOBAL: J2.774.374I
